SAP155 (SGD:S000001936)
Organism: Saccharomyces cerevisiae S288C
Type: Gene Ontology causal activity model

Annotated activities:
- SAP155 acts in G1/S transition of mitotic cell cycle [PMID 8649382]